geraniol (part 3 of 3)
Rattus norvegicus, Comparative Toxicogenomics Database, MeSH C007836

- [geraniol results in increased negative regulation of response to wounding] which results in decreased expression of IL6 protein, in Serum (PMID 28105094)
- [geraniol results in increased negative regulation of response to wounding] which results in decreased expression of RELA protein, in Spinal Cord (PMID 28105094)
- [geraniol results in increased negative regulation of response to wounding] which results in decreased expression of TNF protein, in Serum (PMID 28105094)
- [geraniol results in increased negative regulation of response to wounding] which results in increased positive regulation of glutathione peroxidase activity, in Serum (PMID 28105094)
- [geraniol results in increased negative regulation of response to wounding] which results in increased positive regulation of superoxide dismutase activity, in Serum (PMID 28105094)
- geraniol results in increased negative regulation of sprouting angiogenesis, in Aorta (PMID 26154255)
- geraniol inhibits the reaction [Streptozocin results in increased negative regulation of succinate dehydrogenase activity], in Neocortex, Mitochondria (PMID 24752916)
- geraniol inhibits the reaction [Streptozocin results in increased negative regulation of succinate dehydrogenase activity], in Cerebellum, Mitochondria (PMID 24752916)
- geraniol inhibits the reaction [Streptozocin results in increased negative regulation of succinate dehydrogenase activity], in Corpus Striatum, Mitochondria (PMID 24752916)
- geraniol inhibits the reaction [Streptozocin results in increased negative regulation of succinate dehydrogenase activity], in Hippocampus, Mitochondria (PMID 24752916)
- [camphene co-treated with geraniol] inhibits the reaction [nimesulide results in increased negative regulation of superoxide dismutase activity], in Mitochondria, Liver (PMID 22509279)
- [camphene co-treated with geraniol] inhibits the reaction [nimesulide results in increased negative regulation of superoxide dismutase activity], in Liver, Cytosol (PMID 22509279)
- geraniol inhibits the reaction [2-Acetylaminofluorene results in increased negative regulation of superoxide dismutase activity], in Liver (PMID 26364502)
- geraniol inhibits the reaction [4-Nitroquinoline-1-oxide results in increased negative regulation of transferase activity], in Tongue (PMID 23499697)
- geraniol inhibits the reaction [4-Nitroquinoline-1-oxide results in increased negative regulation of transferase activity], in Liver (PMID 23499697)
- [geraniol results in decreased response to wounding] which results in increased negative regulation of transferase activity, in Serum (PMID 28358702)
- geraniol results in increased negative regulation of transferase activity, in Liver (PMID 28817314)
- geraniol inhibits the reaction [4-Nitroquinoline-1-oxide results in decreased neutrophil homeostasis], in Blood (PMID 28397014)
- [camphene co-treated with geraniol] inhibits the reaction [nimesulide results in increased nicotinamide nucleotide metabolic process], in Mitochondria, Liver (PMID 22509279)
- [camphene co-treated with geraniol] inhibits the reaction [[nimesulide results in increased nicotinamide nucleotide metabolic process] which results in increased oxidation of NAD], in Mitochondria, Liver (PMID 22509279)
- [camphene co-treated with geraniol] inhibits the reaction [[nimesulide results in increased nicotinamide nucleotide metabolic process] which results in increased oxidation of NADP], in Mitochondria, Liver (PMID 22509279)
- geraniol inhibits the reaction [[4-Nitroquinoline-1-oxide results in increased positive regulation of monooxygenase activity] which results in increased oxidoreductase activity, acting on paired donors, with incorporation or reduction of molecular oxygen, reduced flavin or flavoprotein as one donor, and incorporation of one atom of oxygen], in Liver (PMID 23499697)
- geraniol inhibits the reaction [[4-Nitroquinoline-1-oxide results in increased positive regulation of monooxygenase activity] which results in increased oxidoreductase activity, acting on paired donors, with incorporation or reduction of molecular oxygen, reduced flavin or flavoprotein as one donor, and incorporation of one atom of oxygen], in Tongue (PMID 23499697)
- geraniol inhibits the reaction [[[Methionine deficiency co-treated with Choline deficiency] results in increased protein oxidation] which results in increased peptidyl-tyrosine modification], in Liver (PMID 26695085)
- geraniol inhibits the reaction [[Methionine deficiency co-treated with Choline deficiency] results in increased positive regulation of apoptotic DNA fragmentation], in Liver (PMID 26695085)
- geraniol affects positive regulation of apoptotic process, in Liver (PMID 16332721)
- geraniol inhibits the reaction [Trinitrobenzenesulfonic Acid results in increased positive regulation of apoptotic process], in Colon (PMID 26165751)
- geraniol promotes the reaction [[Diethylnitrosamine co-treated with 2-Acetylaminofluorene] results in increased positive regulation of apoptotic process], in Liver (PMID 20435455)
- geraniol results in increased positive regulation of apoptotic process, in Colon (PMID 21445532)
- geraniol inhibits the reaction [2-Acetylaminofluorene results in increased positive regulation of cell population proliferation], in Liver, Hepatocytes (PMID 26364502)
- [geraniol affects the susceptibility to lead acetate] which results in increased positive regulation of cellular extravasation, in Liver, Leukocytes, Mononuclear (PMID 28817314)
- geraniol inhibits the reaction [Trinitrobenzenesulfonic Acid results in increased positive regulation of cellular extravasation], in Colon, Leukocytes (PMID 26165751)
- geraniol inhibits the reaction [Palmitic Acid results in increased positive regulation of cysteine-type endopeptidase activity involved in execution phase of apoptosis], in Hepatocytes, Cells, Cultured (PMID 26695085)
- geraniol inhibits the reaction [Streptozocin results in increased positive regulation of cytosolic calcium ion concentration], in Sciatic Nerve, Cytosol (PMID 24752916)
- geraniol inhibits the reaction [Streptozocin results in increased positive regulation of cytosolic calcium ion concentration], in Neocortex (PMID 24752916)
- geraniol inhibits the reaction [Streptozocin results in increased positive regulation of cytosolic calcium ion concentration], in Cerebellum (PMID 24752916)
- geraniol inhibits the reaction [Streptozocin results in increased positive regulation of cytosolic calcium ion concentration], in Corpus Striatum (PMID 24752916)
- geraniol inhibits the reaction [Streptozocin results in increased positive regulation of fructose 1,6-bisphosphate 1-phosphatase activity], in Kidney (PMID 28330423)
- geraniol inhibits the reaction [Streptozocin results in increased positive regulation of fructose 1,6-bisphosphate 1-phosphatase activity], in Liver (PMID 28330423)
- geraniol results in increased positive regulation of glutathione peroxidase activity, in Liver (PMID 25574396)
- geraniol inhibits the reaction [4-Nitroquinoline-1-oxide results in increased positive regulation of mast cell chemotaxis], in Tongue (PMID 28397014)
- [camphene co-treated with geraniol] inhibits the reaction [nimesulide results in increased positive regulation of mitochondrial depolarization], in Mitochondria, Liver (PMID 22509279)
- [camphene co-treated with geraniol] inhibits the reaction [nimesulide results in increased positive regulation of mitochondrial membrane permeability], in Mitochondria, Liver (PMID 22509279)
- geraniol inhibits the reaction [4-Nitroquinoline-1-oxide results in increased positive regulation of monooxygenase activity], in Liver (PMID 23499697)
- geraniol inhibits the reaction [4-Nitroquinoline-1-oxide results in increased positive regulation of monooxygenase activity], in Tongue (PMID 23499697)
- geraniol results in increased positive regulation of mucus secretion, in Gastric Mucosa (PMID 24337826)
- geraniol results in increased positive regulation of NAD(P)H oxidase activity, in Cerebellum (PMID 24752916)
- [geraniol results in increased positive regulation of NAD(P)H oxidase activity] which results in increased thioredoxin-disulfide reductase activity, in Cerebellum (PMID 24752916)
- [geraniol results in decreased response to wounding] which results in decreased positive regulation of neuron death, in Spinal Cord (PMID 28334550)
- [[geraniol results in decreased response to wounding] which results in decreased positive regulation of neuron death] which results in increased expression of RBFOX3 protein, in Spinal Cord (PMID 28334550)
- geraniol inhibits the reaction [[Methionine deficiency co-treated with Choline deficiency] results in increased positive regulation of neutrophil chemotaxis], in Liver (PMID 26695085)
- geraniol inhibits the reaction [[[Methionine deficiency co-treated with Choline deficiency] results in increased positive regulation of neutrophil chemotaxis] which results in increased activity of MPO protein], in Liver (PMID 26695085)
- geraniol inhibits the reaction [Fructose results in increased positive regulation of nitric oxide biosynthetic process], in Liver (PMID 25679220)
- geraniol inhibits the reaction [Streptozocin results in increased positive regulation of nitric oxide biosynthetic process], in Sciatic Nerve, Cytosol (PMID 24752916)
- geraniol inhibits the reaction [Streptozocin results in increased positive regulation of nitric oxide biosynthetic process], in Neocortex (PMID 24752916)
- geraniol inhibits the reaction [Streptozocin results in increased positive regulation of nitric oxide biosynthetic process], in Cerebellum (PMID 24752916)
- geraniol inhibits the reaction [Streptozocin results in increased positive regulation of nitric oxide biosynthetic process], in Corpus Striatum (PMID 24752916)
- geraniol inhibits the reaction [Trinitrobenzenesulfonic Acid results in increased positive regulation of nitric oxide biosynthetic process], in Colon (PMID 26165751)
- geraniol inhibits the reaction [Trinitrobenzenesulfonic Acid results in increased positive regulation of p38MAPK cascade], in Colon, Leukocytes (PMID 26165751)
- geraniol inhibits the reaction [4-Nitroquinoline-1-oxide results in increased positive regulation of phosphatase activity], in Tongue (PMID 23499697)
- geraniol inhibits the reaction [Streptozocin results in increased positive regulation of phosphatase activity], in Kidney (PMID 28330423)
- geraniol inhibits the reaction [Streptozocin results in increased positive regulation of phosphatase activity], in Liver (PMID 28330423)
- geraniol inhibits the reaction [Trinitrobenzenesulfonic Acid results in increased positive regulation of prostaglandin biosynthetic process], in Colon, Leukocytes (PMID 26165751)
- geraniol inhibits the reaction [[Trinitrobenzenesulfonic Acid results in increased positive regulation of prostaglandin biosynthetic process] which results in increased abundance of Dinoprostone], in Colon, Leukocytes (PMID 26165751)
- geraniol inhibits the reaction [4-Nitroquinoline-1-oxide results in increased positive regulation of protein import into nucleus], in Tongue (PMID 28397014)
- geraniol inhibits the reaction [4-Nitroquinoline-1-oxide results in increased positive regulation of protein import into nucleus], in Liver (PMID 23499697)
- geraniol inhibits the reaction [[4-Nitroquinoline-1-oxide results in increased positive regulation of protein import into nucleus] which affects the localization of NFE2L2 protein], in Liver (PMID 23499697)
- geraniol inhibits the reaction [[4-Nitroquinoline-1-oxide results in increased positive regulation of protein import into nucleus] which affects the localization of RELA protein], in Tongue (PMID 28397014)
- geraniol inhibits the reaction [[Diethylnitrosamine co-treated with 2-Acetylaminofluorene] results in increased positive regulation of protein localization to membrane], in Liver (PMID 20435455)
- geraniol inhibits the reaction [[[Diethylnitrosamine co-treated with 2-Acetylaminofluorene] results in increased positive regulation of protein localization to membrane] which affects the localization of RHOA protein], in Liver (PMID 20435455)
- geraniol results in increased positive regulation of protein serine/threonine kinase activity, in Heart Ventricles, Myocytes, Cardiac, Cells, Cultured (PMID 28131760)
- [camphene co-treated with geraniol] inhibits the reaction [nimesulide results in increased positive regulation of reactive oxygen species biosynthetic process], in Mitochondria, Liver (PMID 22509279)
- geraniol inhibits the reaction [Hydrogen Peroxide results in increased positive regulation of reactive oxygen species biosynthetic process], in Heart Ventricles, Myocytes, Cardiac, Cells, Cultured (PMID 28131760)
- geraniol inhibits the reaction [[Methionine deficiency co-treated with Choline deficiency] results in increased positive regulation of reactive oxygen species biosynthetic process], in Mitochondria, Liver (PMID 26695085)
- geraniol inhibits the reaction [Palmitic Acid results in increased positive regulation of reactive oxygen species biosynthetic process], in Hepatocytes, Mitochondria, Cells, Cultured (PMID 26695085)
- geraniol inhibits the reaction [Streptozocin results in increased positive regulation of reactive oxygen species biosynthetic process], in Sciatic Nerve, Cytosol (PMID 24752916)
- geraniol inhibits the reaction [Streptozocin results in increased positive regulation of reactive oxygen species biosynthetic process], in Neocortex (PMID 24752916)
- geraniol inhibits the reaction [Streptozocin results in increased positive regulation of reactive oxygen species biosynthetic process], in Corpus Striatum (PMID 24752916)
- geraniol inhibits the reaction [Streptozocin results in increased positive regulation of reactive oxygen species biosynthetic process], in Hippocampus (PMID 24752916)
- geraniol inhibits the reaction [[Streptozocin results in increased positive regulation of reactive oxygen species biosynthetic process] which results in increased abundance of Peroxides], in Sciatic Nerve, Cytosol (PMID 24752916)
- geraniol inhibits the reaction [[Streptozocin results in increased positive regulation of reactive oxygen species biosynthetic process] which results in increased abundance of Peroxides], in Neocortex (PMID 24752916)
- geraniol inhibits the reaction [[Streptozocin results in increased positive regulation of reactive oxygen species biosynthetic process] which results in increased abundance of Peroxides], in Hippocampus (PMID 24752916)
- geraniol inhibits the reaction [[Streptozocin results in increased positive regulation of reactive oxygen species biosynthetic process] which results in increased abundance of Peroxides], in Cerebellum, Mitochondria (PMID 24752916)
- geraniol inhibits the reaction [[Streptozocin results in increased positive regulation of reactive oxygen species biosynthetic process] which results in increased abundance of Peroxides], in Corpus Striatum, Mitochondria (PMID 24752916)
- geraniol inhibits the reaction [[Methionine deficiency co-treated with Choline deficiency] results in increased positive regulation of release of cytochrome c from mitochondria], in Mitochondria, Liver (PMID 26695085)
- geraniol inhibits the reaction [Palmitic Acid results in increased positive regulation of sequestering of triglyceride], in Hepatocytes, Cells, Cultured (PMID 26695085)
- geraniol inhibits the reaction [Acetylcholine results in increased positive regulation of small intestine smooth muscle contraction], in Ileum (PMID 24459472)
- geraniol inhibits the reaction [Potassium Chloride results in increased positive regulation of small intestine smooth muscle contraction], in Ileum (PMID 24459472)
- [camphene co-treated with geraniol] inhibits the reaction [nimesulide results in increased positive regulation of superoxide anion generation], in Mitochondria, Liver (PMID 22509279)
- geraniol inhibits the reaction [Fructose results in increased positive regulation of superoxide dismutase activity], in Jejunum (PMID 31005848)
- geraniol results in increased positive regulation of superoxide dismutase activity, in Liver (PMID 25574396)
- [Streptozocin co-treated with geraniol] results in increased positive regulation of superoxide dismutase activity, in Sciatic Nerve (PMID 24752916)
- [Streptozocin co-treated with geraniol] results in increased positive regulation of superoxide dismutase activity, in Cerebellum (PMID 24752916)
- [Streptozocin co-treated with geraniol] results in increased positive regulation of superoxide dismutase activity, in Hippocampus (PMID 24752916)
- geraniol inhibits the reaction [4-Nitroquinoline-1-oxide results in increased positive regulation of transferase activity], in Tongue (PMID 23499697)
- geraniol inhibits the reaction [Calcium Chloride promotes the reaction [Phenylephrine results in increased positive regulation of vasoconstriction]], in Aorta (PMID 27131411)
- geraniol inhibits the reaction [Calcium Chloride promotes the reaction [Potassium Chloride results in increased positive regulation of vasoconstriction]], in Aorta (PMID 27131411)
- geraniol inhibits the reaction [Fructose inhibits the reaction [Acetylcholine inhibits the reaction [Phenylephrine results in increased positive regulation of vasoconstriction]]], in Aorta (PMID 27131411)
- geraniol inhibits the reaction [Fructose promotes the reaction [Phenylephrine results in increased positive regulation of vasoconstriction]], in Aorta (PMID 27131411)
- geraniol inhibits the reaction [Phenylephrine results in increased positive regulation of vasoconstriction], in Aorta (PMID 27131411)
- geraniol inhibits the reaction [Potassium Chloride results in increased positive regulation of vasoconstriction], in Aorta (PMID 27131411)
- geraniol inhibits the reaction [Pyruvaldehyde inhibits the reaction [Acetylcholine inhibits the reaction [Phenylephrine results in increased positive regulation of vasoconstriction]]], in Aorta (PMID 27131411)
- geraniol inhibits the reaction [Pyruvaldehyde promotes the reaction [Phenylephrine results in increased positive regulation of vasoconstriction]], in Aorta (PMID 27131411)
- geraniol inhibits the reaction [Streptozocin inhibits the reaction [Acetylcholine inhibits the reaction [Phenylephrine results in increased positive regulation of vasoconstriction]]], in Aorta (PMID 27131411)
- geraniol inhibits the reaction [Streptozocin promotes the reaction [Phenylephrine results in increased positive regulation of vasoconstriction]], in Aorta (PMID 27131411)
- geraniol inhibits the reaction [Streptozocin results in decreased prostate gland epithelium morphogenesis], in Serum (PMID 28904557)
- [camphene co-treated with geraniol] inhibits the reaction [nimesulide results in increased protein oxidation], in Mitochondria, Liver (PMID 22509279)
- [camphene co-treated with geraniol] inhibits the reaction [nimesulide results in increased protein oxidation], in Liver, Cytosol (PMID 22509279)
- geraniol inhibits the reaction [[Methionine deficiency co-treated with Choline deficiency] results in increased protein oxidation], in Liver (PMID 26695085)
- geraniol inhibits the reaction [Streptozocin results in increased protein oxidation], in Sciatic Nerve, Cytosol (PMID 24752916)
- geraniol inhibits the reaction [Streptozocin results in increased protein oxidation], in Neocortex (PMID 24752916)
- geraniol inhibits the reaction [Streptozocin results in increased protein oxidation], in Cerebellum (PMID 24752916)
- geraniol inhibits the reaction [Streptozocin results in increased protein oxidation], in Corpus Striatum (PMID 24752916)
- [geraniol results in decreased response to wounding] which results in decreased protein oxidation, in Spinal Cord (PMID 28334550)
- [Streptozocin co-treated with geraniol] results in decreased protein oxidation, in Hippocampus, Mitochondria (PMID 24752916)
- [camphene co-treated with geraniol] inhibits the reaction [nimesulide results in increased reactive nitrogen species metabolic process], in Mitochondria, Liver (PMID 22509279)
- [camphene co-treated with geraniol] inhibits the reaction [[nimesulide results in increased reactive nitrogen species metabolic process] which results in increased abundance of Reactive Nitrogen Species], in Mitochondria, Liver (PMID 22509279)
- geraniol inhibits the reaction [Acrylamide affects regulation of cytosolic calcium ion concentration], in Cerebellum (PMID 25199698)
- geraniol inhibits the reaction [Doxorubicin affects regulation of heart rate], in Heart (PMID 34343525)
- geraniol results in decreased response to heat, in Body Regions (PMID 28334550)
- geraniol results in decreased response to heat, in Tail (PMID 28334550)
- geraniol results in decreased response to mechanical stimulus, in Foot (PMID 28334550)
- geraniol results in decreased response to wounding, in Spinal Cord (PMID 28334550)
- geraniol results in decreased response to wounding, in Liver (PMID 28358702)
- [geraniol results in decreased response to wounding] which results in decreased activity of CASP3 protein, in Spinal Cord (PMID 28334550)
- [geraniol results in decreased response to wounding] which results in decreased expression of GRIN1 protein, in Spinal Cord (PMID 28334550)
- [geraniol results in decreased response to wounding] which results in decreased expression of NOS2 protein, in Spinal Cord (PMID 28334550)
- [geraniol results in decreased response to wounding] which results in decreased expression of TNF protein, in Spinal Cord (PMID 28334550)
- geraniol results in increased response to xenobiotic stimulus, in Tissues (PMID 25679220)
- [geraniol results in increased response to xenobiotic stimulus] which results in increased susceptibility to Pioglitazone, in Tissues (PMID 25679220)
- geraniol promotes the reaction [Barbiturates results in increased sleep] (PMID 30580793)
- geraniol inhibits the reaction [Doxorubicin results in decreased superoxide dismutase activity], in Myocardium, Mitochondria (PMID 34343525)
- geraniol inhibits the reaction [Isoproterenol results in decreased superoxide dismutase activity], in Plasma (PMID 35608392)
- geraniol inhibits the reaction [Isoproterenol results in decreased superoxide dismutase activity], in Heart (PMID 35608392)
- geraniol inhibits the reaction [Fructose results in decreased triglyceride homeostasis], in Serum (PMID 25679220, 31005848)
- geraniol inhibits the reaction [[Fructose results in decreased triglyceride homeostasis] which results in increased abundance of Triglycerides], in Serum (PMID 25679220, 31005848)
- geraniol inhibits the reaction [[Methionine deficiency co-treated with Choline deficiency] results in decreased triglyceride homeostasis], in Liver (PMID 26695085)
- geraniol inhibits the reaction [[[Methionine deficiency co-treated with Choline deficiency] results in decreased triglyceride homeostasis] which results in increased abundance of Triglycerides], in Liver (PMID 26695085)
- geraniol promotes the reaction [Pioglitazone inhibits the reaction [Fructose results in decreased triglyceride homeostasis]], in Serum (PMID 25679220)
- geraniol promotes the reaction [Pioglitazone inhibits the reaction [[Fructose results in decreased triglyceride homeostasis] which results in increased abundance of Triglycerides]], in Serum (PMID 25679220)
- [citralva co-treated with citronellal co-treated with geraniol] results in decreased voltage-gated monoatomic ion channel activity, in Olfactory Receptor Neurons, Cells, Cultured (PMID 10600760)
